starch degradation III

Organisms with evidence: Archaeoglobus fulgidus 7324
Source: MetaCyc
The source copy stores no step order; order and directions below are inferred from shared metabolites.

Reaction steps:
1. starch => a cyclodextrin (EC 2.4.1.19; RXN-12181)
   enzyme: cyclomaltodextrin glucanotransferase [Thermococcus sp. B1001], encoded by cgtA (Q9UWN2)
   enzyme: cyclodextrin glucanotransferase, encoded by cgt (A9QMB3); cofactors: Ca2+, Mg2+, Mn2+, Fe2+
2. H2O + a cyclodextrin => a maltodextrin (EC 3.2.1.54; CYCLOMALTODEXTRINASE-RXN)
   enzyme: cyclodextrinase [Thermococcus sp. B1001], encoded by cgtB (Q9HHC8)
   enzyme: cyclodextrinase [Klebsiella oxytoca], encoded by cymH (Q48398); located in cytosol
   enzyme: cyclodextrinase, gene not recorded; cofactors: Ca2+, Co2+, Mg2+
3. a maltodextrin + phosphate => a maltodextrin + α-D-glucopyranose 1-phosphate (EC 2.4.1.1; RXN-12171)
   enzyme: maltodextrin phosphorylase [Pyrococcus furiosus], encoded by PF1535 (Q8U0Q0)
4. α-D-glucopyranose 1-phosphate <=> D-glucopyranose 6-phosphate (EC 5.4.2.2; PHOSPHOGLUCMUT-RXN)
   enzyme: phosphoglucomutase [Saccharomyces cerevisiae], encoded by PGM2 (YMR105C); inhibited by Li+
   enzyme: phosphoglucomutase [Homo sapiens], encoded by PGM2 (MSTP006)
   enzyme: phosphoglucomutase [Arabidopsis thaliana], encoded by PGM (At5g51820)
   enzyme: phosphoglucomutase [Saccharomyces cerevisiae], encoded by PGM1 (YKL127W)
   enzyme: α-phosphoglucomutase [Bacillus subtilis], encoded by pgcA (BSU09310)
   enzyme: phosphoglucomutase [Pseudomonas aeruginosa], encoded by algC (PA5322); cofactors: Mg2+
   enzyme: α-phosphoglucomutase, gene not recorded (protein StpPGM)
   enzyme: phosphoglucomutase [Homo sapiens], encoded by PGM2 (MSTP006); activated by Mg2+ (allosteric)
   enzyme: phosphoglucomutase [Escherichia coli], encoded by pgm (b0688); cofactors: Mg2+; activated by α-glucose 1,6-bisphosphate, L-cysteine; inhibited by acetyl-CoA (noncompetitive), GTP (noncompetitive), Be2+, p-chloromercuribenzoate, α-glucose 1,6-bisphosphate (competitive), Mn2+, Fe2+, dTDP (noncompetitive), α-D-glucopyranose 1-phosphate (competitive), Cu+, coenzyme A (noncompetitive), Al3+; located in cytosol
   enzyme: phosphoglucomutase [Mycobacterium tuberculosis], encoded by pgmA (I6Y2G3); inhibited by β-D-fructose 2,6-bisphosphate (competitive); located in cytosol
   enzyme: phosphoglucomutase [Homo sapiens], encoded by PGM1 (P36871); cofactors: Mg2+; located in cytoplasm
   enzyme: phosphoglucomutase [Bifidobacterium longum], encoded by pgmA
   enzyme: phosphoglucomutase [Lactococcus lactis], encoded by pgmA
   enzyme: phosphoglucomutase [Solanum tuberosum], encoded by pgm II
   enzyme: phosphoglucomutase [Yersinia enterocolitica (type O:8)], encoded by pgm (A1JQP9)

Genes (13): cgtA, cgt, cgtB, cymH, PF1535, PGM2, PGM, PGM1, pgcA, algC, pgm, pgmA, pgm II

Identifier: PWY-6731
Pathway class: Starch Degradation
Expected taxonomic range: Archaea
Key reactions: cyclodextrin glucanotransferase; cyclodextrinase
References: PMID 14502990, 21220783, 9730163, 5758537, 8599539, 8594196, 11489857, 11702074, 17921308, 16513741, 9573146, 12179957

Summary:
General Background

Many organisms including bacteria, fungi, metazoa, and plants can degrade glucose polymers derived from starch or glycogen (see pathways starch degradation II, starch degradation I, glycogen degradation I and glycogen degradation II). Some hyperthermophilic archaea have also been shown to produce starch-degrading enzymes, and pathways for the utilization of starch and its derivatives, such as a cyclodextrin, a maltodextrin, and maltose have been proposed. These hyperthermophilic archaea can utilize starch and its degradation products as primary carbon sources during anaerobic growth. Thermostable starch-degrading enzymes produced by hyperthermophpilic organisms are of industrial interest [PMID 16513741, 11489857, 17921308, 11702074].

The hyperthermophilic, sulfate-reducing archaeon Archaeoglobus fulgidus 7324 has been shown to degrade starch via a unique pathway involving cyclodextrin intermediates (see a cyclodextrin) as described below in About This Pathway [PMID 17921308, 11702074]. Cyclodextrins (cyclomaltodextrins) are cyclic oligosaccharides composed of α-1,4-linked glucose units. Early literature referred to them as Schardinger dextrins. Cyclodextrins corresponding to 6-12+ glucose units have been characterized (in [PMID 5758537]) (see α-cyclodextrin, β-cyclodextrin, γ-cyclodextrin). The physicochemical properties of cyclodextrins give them broad applications in the food, cosmetic and pharmaceutical industries (in [PMID 11489857]).

The hyperthermophilic archaeon Pyrococcus furiosus DSM 3638 was shown to degrade starch mainly via maltodextrins in a pathway involving an extracellular amylopullulanase, a transporter, an intracellular 4-α-glucanotransferase, and a maltodextrin phosphorylase. These enzymes produce β-D-glucopyranose and α-D-glucopyranose 1-phosphate that are converted to β-D-glucose 6-phosphate and degraded in pathway glycolysis V (Pyrococcus) ( [PMID 16513741] and in [PMID 17921308]) (see pathway starch degradation V).

In the hyperthermophilic archaeon Thermococcus sp. B1001 evidence suggested a starch degradation pathway via formation of cyclodextrins from starch extracellularly by a cyclomaltodextrin glucanotransferase, transport of cyclodextrins into the cell, and their degradation by a cyclodextrinase to the end products maltose and α-D-glucopyranose ( [PMID 11489857] and in [PMID 17921308]) (see pathway starch degradation IV).

Among bacteria Escherichia coli cannot utilize starch, but it can metabolize short, linear maltodextrins (see pathway glycogen degradation I). However the enterobacterium Klebsiella oxytoca M5al can utilize starch as a sole source of carbon and energy. Mutant analysis suggested that it metabolizes starch by two pathways. The first was a proposed maltose/maltodextrin pathway involving extracellular degradation of starch by pullulanase and the disproportionation activity of cyclodextrin glucanotransferase to form linear maltodextins. After transport into the cell they are degraded to β-D-glucopyranose and α-D-glucopyranose 1-phosphate by the products of malP, malQ and malZ. The second was a proposed cyclodextrin pathway involving extracellular conversion of starch to cyclodextrins (see a cyclodextrin) by cyclodextrin glucanotransferase, transport into the cell, linearization by cyclodextrinase (CymH) [PMID 8599539], and further catabolism as in the maltose/maltodextrin pathway [PMID 8594196, 9573146].

About This Pathway

Archaeoglobus fulgidus 7324 is a sulfate-reducing, hyperthermophilic archaeon that was shown to utilize starch and sulfate as sources of carbon and energy. Starch was incompletely oxidized to acetate and CO2 via a glycolysis pathway that was enzymatically similar to the glycolysis V (Pyrococcus) pathway shown in the pathway link. Sulfate was reduced to hydrogen sulfide (see pathway sulfate reduction IV (dissimilatory)). The enzymes in this proposed pathway have been characterized as shown here. In contrast, it was noted that another strain, Archaeoglobus fulgidus DSM 4304, does not contain sugar utilization genes and is therefore unable to utilize sugars [PMID 17921308].

This pathway of starch degradation begins with the extracellular production of cyclodextrins (see above) from starch by the membrane-associated enzyme cyclodextrin glucanotransferase. Cyclodextrins are proposed to be taken into the cell by an as yet uncharacterized transport system. Inside the cell they are hydrolyzed to a maltodextrin (maltooligosaccharides) by cyclodextrinase. α-D-glucopyranose 1-phosphate is produced from a maltodextrin (maltooligosaccharides) by maltodextrin phosphorylase. α-D-glucopyranose 1-phosphate is converted by phosphoglucomutase to α-D-glucose 6-phosphate. This compound can enter glycolysis [PMID 17921308], possibly after spontaneous or enzymatic conversion to its epimer β-D-glucose 6-phosphate. Whether the α, β, or both α and β epimers are used depends upon the anomeric specificity of the glycolytic enzyme involved.
